EC 2.3.1.90: beta-glucogallin O-galloyltransferase (BRENDA)
Reaction: 2 1-O-galloyl-beta-D-glucose
Synonyms: beta-glucogallin (beta-glucogallin donor) galloyltransferase, galloyltransferase
MetaCyc pathways: pentagalloylglucose biosynthesis

Protein:
- oak; Quercus robur [Gross 1990, Gross 1983, Schmidt 1987]

Natural substrates and products:
- 1-O-galloyl-beta-D-glucose + 1-O-galloyl-beta-D-glucose -> 1,6-di-O-galloyl-beta-D-glucose + D-glucose; Quercus robur [Gross 1983]
- 1-O-galloyl-beta-D-glucose + 1-O-galloyl-beta-D-glucose -> 1,6-di-O-galloyl-beta-D-glucose + D-glucose (first intermediate in the gallotannin biosynthesis in higher plants, serving as acyl donor and acceptor); Quercus robur [Gross 1990, Schmidt 1987]

Substrates and products:
- 1-O-4-hydroxybenzoyl-beta-D-glucose + 1-O-4-hydroxybenzoyl-beta-D-glucose -> 1,2-di-O-benzoyl-beta-D-glucose + D-glucose; Quercus robur [Gross 1990]
- 1-O-galloyl-beta-D-glucose + 1,6-di-O-galloyl-beta-D-glucose -> 1,2,6-tri-O-galloyl-beta-D-glucose + D-glucose; Quercus robur [Gross 1983]
- 1-O-galloyl-beta-D-glucose + 1-O-galloyl-beta-D-glucose -> 1,6-di-O-galloyl-beta-D-glucose + D-glucose; Quercus robur [Schmidt 1987]
- 1-O-galloyl-beta-D-glucose + 1-O-galloyl-beta-D-glucose -> 1,6-di-O-galloyl-beta-D-glucose + D-glucose (no reaction with 1-O-syringoylglucose); Quercus robur [Gross 1990]
- 1-O-galloyl-beta-D-glucose + 1-O-galloyl-beta-D-glucose -> 1,6-di-O-galloyl-beta-D-glucose + D-glucose (no reaction with galloyl-CoA); Quercus robur [Gross 1983]
- 1-O-protocatechuoyl-beta-D-glucose + 1-O-protocatechuoyl-beta-D-glucose -> 1,6-di-O-protocatechuoyl-beta-D-glucose + D-glucose; Quercus robur [Gross 1990]
- 1-O-veratroyl-beta-D-glucose + 1-O-veratroyl-beta-D-glucose -> 1,2-di-O-veratroyl-beta-D-glucose + D-glucose; Quercus robur [Gross 1990]

Cofactors:
- no cofactor requirement; Quercus robur [Gross 1983]

Metals and ions:
- no metal ion requirement; Quercus robur [Schmidt 1987]

Inhibitors (-):
- no inhibition by metal ions; Quercus robur [Schmidt 1987]
- 2-mercaptoethanol (above 50 mM); Quercus robur [Schmidt 1987]
- dithioerythritol (above 20 mM); Quercus robur [Schmidt 1987]

KM:
- normal Michaelis-Menten kinetics; Quercus robur [Schmidt 1987]
- substrate saturation at 10 mM; Quercus robur [Gross 1983]
- substrate saturation not reached at 20 mM; Quercus robur [Schmidt 1987]
- the activity of the enzyme is 58% for 1-O-protocatechouylglucose, 8% for 1-O-p-hydroxybenzoylglucose and 7% for 1-O-veratroylglucose relative to galloylglucose; Quercus robur [Gross 1990]
- 2.5 mM for 1-O-4-Hydroxybenzoyl-beta-D-glucose; Quercus robur [Gross 1990]
- 44.4 mM for 1-O-Protocatechuoyl-beta-D-glucose; Quercus robur [Gross 1990]
- 50 mM for 1-O-Veratroyl-beta-D-glucose; Quercus robur [Gross 1990]
- 66.7 mM for 1-O-Galloyl-beta-D-glucose; Quercus robur [Gross 1990]

Specific activity:
- 0.0743 µmol/min/mg; Quercus robur [Schmidt 1987]

Source tissue:
- leaf (2-3 months old); Quercus robur [Gross 1983, Schmidt 1987]

Molecular weight:
- 400000 Da (gel filtration); Quercus robur [Schmidt 1987]

pH optimum:
- 6-6.5; Quercus robur [Gross 1983, Schmidt 1987]

pH range:
- 4.2-8 (no activity below pH 4.2 and above pH 8.0); Quercus robur [Gross 1983]
- 5-7.2 (about half-maximal activity at pH 5.0 and pH 7.2); Quercus robur [Gross 1983]
- 5.5-7.5 (about half-maximal activity at pH 5.5 and pH 7.5); Quercus robur [Schmidt 1987]

Temperature optimum:
- 25% residual activity at 0°C; Quercus robur [Schmidt 1987]
- 30 °C; Quercus robur [Schmidt 1987]

pH stability:
- 4.5-6.5 (highest stability at 30°C); Quercus robur [Schmidt 1987]

Thermal stability:
- 30 °C (highest stability at pH 4.5-6.5); Quercus robur [Schmidt 1987]
- 55-60 °C (denaturation); Quercus robur [Schmidt 1987]

Stability:
- dilution destabilizes; Quercus robur [Schmidt 1987]
- glycerol, 10%, stabilizes; Quercus robur [Schmidt 1987]

Storage:
- -20°C, stable in the presence of 10% glycerol; Quercus robur [Schmidt 1987]
- 2-4°C, t1/2: 2 days, dilute preparation; Quercus robur [Schmidt 1987]
- 2-4°C, t1/2: 7 days, concentrated preparation; Quercus robur [Schmidt 1987]

Purification:
- partial purification with ammonium sulfate precipitation, DEAE-cellulose chromatography and gel filtration; Quercus robur [Gross 1990, Gross 1983, Schmidt 1987]

References:
[Gross 1990] Gross, G.G.; Denzel, K.; Schilling, G. Enzymic synthesis of di-O-phenylcarboxyl-beta-D-glucose esters by an acyltransferase from oak leaves (1990), Z. Naturforsch. C, 45, 37-41.
[Gross 1983] Gross, G.G. Synthesis of mono-, di- and trigalloyl-beta-D-glucose by beta-glucogallin-dependent galloyltransferases from oak leaves (1983), Z. Naturforsch. C, 38, 519-523.
[Schmidt 1987] Schmidt, S.W.; Denzel, K.; Schilling, G.; Gross, G.G. Enzymatic synthesis of 1,6-digalloylglucose from beta-glucogallin by beta-glucogallin:beta-glucogallin 6-0-galloyltransferase from oak leaves (1987), Z. Naturforsch. C, 42, 87-92.